PCNA (proliferating cell nuclear antigen)
Signalling relations curated in SPIKE. Organism: Homo sapiens.

Member of: PCNA-RFC (complex); RNA primer-DNA primer:origin duplex:PCNA (complex)
Upstream: RAD18-UBE2A activates (+) PCNA by ubiquitination [Ting 2010, PMID 20971043]
Upstream: E2F1 activates (+) PCNA by transcription regulation. Generated from Curie catalysis cre970 and reaction () [Kel AE 2001, PMID 11491305] [Calzone 2008, PMID 18319725]
Upstream: USP1 activates (+) PCNA by deubiqitination [Brun 2010, PMID 20353596]
Upstream: E2F6 inhibits (-) PCNA by transcription regulation. Generated from Curie catalysis cre1011 and reaction () [Calzone 2008, PMID 18319725]
Upstream: NF-Y activates (+) PCNA by transcription regulation. See also Alder et al 1992. 20:1769-75. [Park 2007, PMID 17289878]
Upstream: E2F2 activates (+) PCNA by transcription regulation. Generated from Curie catalysis cre1043 and reaction () [Calzone 2008, PMID 18319725] [Kel AE 2001, PMID 11491305]
Upstream: E2F3 activates (+) PCNA by transcription regulation. Generated from Curie catalysis cre1079 and reaction (re1079) [Kel AE 2001, PMID 11491305] [Calzone 2008, PMID 18319725]
Upstream: E2F4 inhibits (-) PCNA by transcription regulation. Generated from Curie catalysis cre1147 and reaction (re1147) [Calzone 2008, PMID 18319725]
Upstream: RAD18-UBE2B activates (+) PCNA by ubiquitination [Takata 2009, PMID 19622405] [Geng 2010, PMID 20937699] [Ulrich 2000, PMID 10880451]
Upstream: IRF1 activates (+) PCNA by transcription regulation [Frontini 2009, PMID 19129219]
Upstream: RFC activates (+) PCNA by physical interaction [Yao 2003, PMID 14530260]
Upstream: CDKN1A inhibits (-) the regulation of EP300 by PCNA by physical interaction, acting on PCNA [Cazzalini 2008, PMID 18263614]
Upstream: HLTF inhibits (-) PCNA by ubiquitination [Motegi 2008, PMID 18719106]
Upstream: SHPRH inhibits (-) PCNA by ubiquitination [Motegi 2008, PMID 18719106] [Chiu 2006, PMID 16789823]
Upstream: USP1 inhibits (-) PCNA by deubiqitination [Huang 2006, PMID 16531995]
Upstream: CDKN1A inhibits (-) PCNA by physical interaction [Fortini 2007, PMID 17129767]
Upstream: TP53 activates (+) PCNA by transcription regulation [Jackson P 1994, PMID 7915517]
Upstream: UBE2N-UBE2V2 activates (+) PCNA by ubiquitination. Polyubiquitination [Unk 2006, PMID 17108083]
Upstream: EGFR activates (+) PCNA by phosphorylation [Wang 2006, PMID 17115032]
Upstream: ERCC5 activates (+) PCNA by physical interaction [Overmeer 2010, PMID 20713449] [Staresincic 2009, PMID 19279666] [Mocquet 2008, PMID 18079701]
Upstream: HUS1 activates (+) PCNA by physical interaction [Komatsu 2000, PMID 11077446]
Upstream: UBE2N activates (+) PCNA by acetylation [Iijima 2008, PMID 18772547]
Upstream: E2F1-3 activates (+) PCNA by transcription regulation [Kel AE 2001, PMID 11491305]
Downstream: PCNA activates (+) POLI by physical interaction [Bienko 2005, PMID 16357261]
Downstream: PCNA activates (+) POLH by physical interaction. Ubiquitinated PCNA [Bienko 2005, PMID 16357261]
Downstream: PCNA activates (+) DNMT1 by physical interaction [Mortusewicz 2008, PMID 18384127] [Palii 2008, PMID 17991895]
Downstream: PCNA activates (+) CAF-1 by physical interaction, acting on CHAF1B [Moggs 2000, PMID 10648606] [Zhu 2010, PMID 20112283]
Downstream: PCNA activates (+) the regulation of FANCI by FANCL, acting on FANCL [Geng 2010, PMID 20937699]
Downstream: PCNA activates (+) the regulation of FANCD2 by FANCL, acting on FANCL [Geng 2010, PMID 20937699]
Downstream: PCNA activates (+) the regulation of KMT5A by DTL by mrna stability, acting on DTL [Jrgensen 2011, PMID 21220508]
Downstream: PCNA regulates (effect not stated) CAF-1 by physical interaction, acting on CHAF1A. PCNA seems to activate CAF-1 (see  reference 20112283) [Moggs 2000, PMID 10648606]
Downstream: PCNA inhibits (-) EP300 by physical interaction [Cazzalini 2008, PMID 18263614]
Downstream: PCNA activates (+) NEIL1 by physical interaction [Dou 2008, PMID 18032376]
Downstream: PCNA activates (+) the regulation of CDKN1A by DDB1-CUL4A by physical interaction, acting on CDKN1A [Hannah 2009, PMID 19231300]
Downstream: PCNA activates (+) the regulation of CDT1 by DDB1-CUL4A by physical interaction, acting on CDT1 [Hannah 2009, PMID 19231300] [Senga 2006, PMID 16407252]
Downstream: PCNA activates (+) CDKN1A by physical interaction. Disturbamce of CDKM1A degradation [Savio 2009, PMID 19321391]
Downstream: PCNA activates (+) REV3L by physical interaction [Soria 2009, PMID 19806028]
Downstream: PCNA activates (+) RFC1 by physical interaction. Reciprocal interactions, but shown in S. cerevisiae and not in human cells [Chen 2009, PMID 19285992]
Downstream: PCNA activates (+) DNA Polymerase delta tetramer by physical interaction, acting on POLD4 [Kelman 1997, PMID 9038370]
Interacts with: POLD3 (Y2H) [PMID 16763556]; ERCC5 (IP) [PMID 9305916, 16713569]; TCOF1 (IP) [PMID 16189514]; FEN1 (IP) [PMID 16189514, 16326861, 19153658]; EXO1 (IP) [PMID 15225546, 16189514]; TRAF6 (Y2H) [PMID 17145710]; EP300 (IP) [PMID 11268218, 16713569]; CDK1 (IP) [PMID 16713569]; DBP [PMID 15140983]; ING1 (IP) [PMID 16713569]; CDK6 (IP) [PMID 16713569]; MSH2 (IP) [PMID 16189514, 18157157]; CDC25C (IP) [PMID 16189514]; MSH3 (IP) [PMID 11274057, 18157157]; EPB41 (Y2H) [PMID 17145710]; HUS1 (IP) [PMID 16189514]; KMT5A (IP) [PMID 18319261]; HDAC1 (IP) [PMID 16713569]; POLN (IP) [PMID 19995904]; MutS-alpha complex (IP) [PMID 18326858]; EIF1B (Y2H) [PMID 17145710]; APEX1 (IP) [PMID 16189514]; APEX2 (IP) [PMID 16189514]; FANCD2 (IP) [PMID 19704162]; NONO (IP) [PMID 16189514]
Interacts with: NEIL1 [PMID 18032376]; REV1 [PMID 20074045]; POLK (IP) [PMID 16611994]; FTSJ1 (Y2H) [PMID 17145710]; TIMELESS (IP) [PMID 18451105]; HLA-B (Y2H) [PMID 17145710]; PPP1CC (Y2H) [PMID 17145710]; CCND3 (IP) [PMID 16189514]; MAPK8 (CHIP) [PMID 19109974]; POLD2 (IP) [PMID 16189514, 19153658]; POLD1 (IP) [PMID 16189514, 19153658]; POLH (IP) [PMID 16189514, 16763556]; MCC (Y2H) [PMID 17145710]; RBBP8 [PMID 19342888]; RELA (Y2H) [PMID 14743216, 17145710]; RFC1 [PMID 8999859]; RFC5 (IP) [PMID 16189514]; RFC4 (IP) [PMID 16189514]; POLDIP2 (IP) [PMID 16189514]; PTMA (IP) [PMID 16713569]; TSC22D1 (Y2H) [PMID 17145710]; HLA-C (Y2H) [PMID 17145710]; MSH6 (IP) [PMID 16189514, 18157157]; RAD9A (IP) [PMID 16189514]; CLSPN (IP) [PMID 18451105]
Interacts with: CDKN1A (IP) [PMID 16189514, 16616141]; CHAF1A (Y2H) [PMID 16826239, 17145710]; CDT1 (IP) [PMID 16407252, 16482215]; CHAF1 [PMID 19822659]; GADD45G (IP) [PMID 10828065, 16713569]; POLI (Y2H) [PMID 16763556]; XRCC6 (IP) [PMID 16713569]; PTP4A3 (Y2H) [PMID 17145710]; GADD45A (IP) [PMID 16189514]; POLL (IP) [PMID 16189514]; KCTD13 (IP) [PMID 16189514]; IKBKE (Y2H) [PMID 17145710]; ANXA2 (IP) [PMID 16189514]; XRCC1 (IP) [PMID 15107487, 16713569]; WRN (IP) [PMID 10893179, 12633936, 12750383, 16713569]; UBC [PMID 16763556]; DNA polymerase epsilon [PMID 12711691]; UNG (IP) [PMID 16189514]; MUTYH (IP) [PMID 16189514, 19153658]